Malonyl-CoA biosynthesis in Dictyostelium discoideum (Social amoeba)

Class: Lipid metabolism

Sub-pathway: malonyl-CoA from acetyl-CoA
Step 1 of 1: Acetyl-CoA carboxylase, gene accA, UniProt Q54J08, EC 6.4.1.2, 6.3.4.14
  hydrogencarbonate + acetyl-CoA + ATP = malonyl-CoA + ADP + phosphate + H(+) [RHEA:11308]
  N(6)-biotinyl-L-lysyl-[protein] + hydrogencarbonate + ATP = N(6)-carboxybiotinyl-L-lysyl-[protein] + ADP + phosphate + H(+) [RHEA:13501]
  Cofactors: biotin, Mn(2+)
  Location: Cytoplasm
  Function: Catalyzes the rate-limiting reaction in the biogenesis of long-chain fatty acids. Carries out three functions: biotin carboxyl carrier protein, biotin carboxylase and carboxyltransferase.
